Drug: Lisofylline (USAN/INN)
KEGG drug D04748
Also called: ProTec (TN)

## Properties
- Formula: C13H20N4O3
- Exact mass: 280.1535
- Mol weight: 280.32

## Efficacy
- Immunomodulator

## Targets
- IL12

## Pathways of the targets
- Type I diabetes mellitus (hsa04940)

## Class
- Immunological agent
- DG02019  Interleukin inhibitor
- Respiratory system agent
- DG01616  Xanthine derivative

## Classification
- Drug groups > Immunological agent > DG02019  Interleukin inhibitor
- Drug groups > Respiratory system agent > DG01616  Xanthine derivative
- Target-based classification of drugs > Signaling molecules and receptors > Cytokines > Interleukins > IL12

## Cross-references
- CAS: 100324-81-0
- PubChem: 47206567
- ChEBI: 143527
- LigandBox: D04748
